Organism: Homo sapiens

Regulation collected from pathway and interaction resources:
- GSK3B (Glycogen synthase kinase-3 beta) inhibits (majority of sources) or activates [this gene product] [ACSN, BEL-Large-Corpus, CancerCellMap, Cui2007, HINT, HPRD, HPRD-phos, InnateDB, IntAct, KEGG, KEGG-MEDICUS, Kinexus, Lit-BM-17, Macrophage, NetPath, PhosphoPoint, PhosphoSite, REACH, RLIMS-P, SIGNOR, SPIKE, Sparser, TCRcuration, Wang, iPTMnet, phosphoELM; PMID 10671551, 11274345, 11967263, 12040186, 12615961, 14663202, 15020233, 15465828, 16039586, 16371461, 16611981, 16944320, 17052453, 17444818, 18455992, 19575820, 19797085, 20080742, 20537194, 7542250, 8524413, 8666229, 9832503, 11955436, 8638126, 9233789, 9501208, 10074433, 10330181, 16365045, 17318191, 18687691, 19061640, 19107203, 19303846, 21743491, 22699938, 24451375, 25897075, 27601169, 34352208, 11818547, 12000790, 12051714, 12114015, 11154277, 11533658, 18952601, 25241761, 10228155, 11251183, 11835406, 19576224, 23602568, 27902311, 11254732, 12957350, 16293724, 16520547, 17053159, 18070361, 18221734, 18644116, 19060929, 19223551, 19565571, 19622173, 19631635, 19667122, 19675674, 19711366, 20137080, 20140245, 20215423, 20302655, 20688898, 21035499, 21329734, 21562161, 21986938, 22074601, 22216350, 22415718, 22640743, 22662165, 22904301, 23056571, 23076981, 23151663, 23209942, 23243000, 23552738, 23721711, 23770025, 23778311, 23804296, 24015932, 24403311, 24501426, 24913829, 24931005, 24975844, 25136145, 25352148, 25360740, 25366337, 25482131, 25546293, 25639486, 25644994, 26014148, 26189775, 26373837, 26453498, 26606677, 26892600, 26905812, 26910375, 27068260, 27098453, 27158593, 27281614, 27462866, 27471566, 27507058, 27672271, 27683053, 27773936, 28183999, 28220106, 28337019, 28430641, 28515679, 28529629, 28549350, 28697793, 28790389, 28948000, 28977889, 29024409, 29183346, 29387014, 29455668, 29805709, 29968965, 30143633, 30271168, 30279527, 30404206, 30605343, 30968157, 32474680, 32575075, 32695004, 32814878, 33052244, 33490067, 33518533, 33918146, 34240584, 18387957, 12851486, 23109003, 23331499]
- CDH1 (Cadherin-1) inhibits (majority of sources) or activates [this gene product] [BioGRID, CancerCellMap, DIP, HINT, HPRD, InnateDB, IntAct, KEGG, Lit-BM-17, MPPI, NetPath, REACH, SIGNOR, SPIKE, Sparser, Wang; PMID 11348595, 12060769, 15023525, 18593907, 10085258, 16983094, 22056988, 25344754, 7954478, 10652321, 11113628, 11245482, 11401320, 11801604, 12169098, 12640114, 12875984, 14706341, 15294866, 16184169, 16212417, 16574648, 16909210, 17087658, 17220478, 17524503, 18593713, 19016843, 22158051, 22850631, 25466890, 33961781, 34591612, 35271311, 9326449, 9405455, 11226248, 17057644, 7542250, 9512503, 16126725, 16219695, 16546130, 9700170, 17237808, 24424122, 10381631, 10772923, 11254878, 11712088, 11960376, 12061792, 12830000, 16125672, 17909039, 22375065, 22715382, 22752307, 23180380, 24798214, 25468996, 7876318, 8227214, 9233779, 9535896, 9819408, 21152425, 21855541, 27177845, 21255999, 17145710]
- CSNK1A1 (Casein kinase I isoform alpha) inhibits (majority of sources) or activates [this gene product] [HINT, HPRD, HPRD-phos, InnateDB, Kinexus, NCI-PID, NetPath, PhosphoPoint, PhosphoSite, REACH, RLIMS-P, SIGNOR, SPIKE, Sparser, Wang, iPTMnet, phosphoELM; PMID 17208333, 31462704, 34352208, 11955436, 12000790, 11818547, 12114015, 19244247, 10023673, 10488109, 14966280, 19623618, 19711366, 20419129, 20561505, 20699366, 22025562, 22682247, 23076981, 23531534, 23687614, 23690993, 23744610, 23778311, 24038789, 24594309, 24648413, 24904820, 25500543, 25546293, 26189775, 26604501, 26862734, 27488834, 27672271, 27768599, 28183999, 28337019, 28430641, 29495399, 29793495, 30038030, 30146162, 31147959, 31547062, 31656861, 32041324, 32111827, 32659938, 32695004, 32824859, 33361109, 33619734, 33839689, 9312064, 9482734]
- BTRC (F-box/WD repeat-containing protein 1A) activates (majority of sources) or inhibits [this gene product] [BioGRID, Cui2007, HINT, HPRD, InnateDB, IntAct, LMPID, Lit-BM-17, NetPath, SIGNOR, SPIKE, SignaLink3, Wang; PMID 14516475, 23514615, 37137416, 10023660, 10074433, 10228155, 12820959, 15735746, 16376880, 17053147, 18354482, 18805092, 18851830, 19053519, 19956254, 20531388, 20851351, 24464578, 24561623, 24912152, 25873176, 27001857, 30242702, 30926793, 31868589, 32051583, 33482471, 34352208, 11818547, 12114015, 14706645, 16798748, 18650423, 19061640, 19150432, 19966869, 21466614, 22017875, 22682247, 22730322, 22912335, 24451375, 24469040, 24501426, 25149538, 25515538, 25900982, 26091241, 26506240, 27316454, 28018973, 17145710, 23331499, 9461217, 9990852]
- SRC (Proto-oncogene tyrosine-protein kinase Src) activates (majority of sources) or inhibits [this gene product] [ACSN, HPRD, KEGG, Kinexus, NCI-PID, PhosphoPoint, PhosphoSite, REACH, RLIMS-P, SIGNOR, SPIKE, Sparser, Wang, iPTMnet, phosphoELM; PMID 10593980, 12123611, 15782139, 16492141, 9278444, 9592087, 11279024, 17087658, 20026641, 22056988, 11836526, 12408824, 12571228, 14517306, 16831887, 20840866, 21195420, 21823612, 21903109, 22200182, 22247700, 22264731, 22515442, 22605996, 23640056, 23824743, 24508027, 24816560, 25041845, 25164010, 25500543, 25850673, 26453937, 26556953, 26918136, 27177845, 27182643, 27203386, 27782880, 27824116, 28821617, 29125798, 29231998, 29658569, 30177619, 30338037, 31829231, 32231574, 32848211, 33503805]
- APC (Adenomatous polyposis coli protein) inhibits (majority of sources) or activates [this gene product] [BioGRID, CancerCellMap, Cui2007, HINT, HPRD, InnateDB, IntAct, Lit-BM-17, NetPath, REACH, SIGNOR, SPIKE, Wang; PMID 10545404, 11533658, 9065403, 11707392, 12628243, 15294866, 15327768, 15327769, 15525529, 16212417, 16510874, 17318191, 22056988, 22682247, 26496610, 33961781, 35271311, 36950384, 8259519, 8638126, 9707618, 11166179, 12000790, 7890674, 9482734, 25241761, 11251183, 11712088, 11972058, 15355978, 19576224, 21664290, 23840886, 27902311, 9286858, 8628279, 19631635, 26910375, 22083140, 16798748, 17145710, 19061640, 9065401]
- CSNK1E (Casein kinase I isoform epsilon) inhibits (majority of sources) or activates [this gene product] [ACSN, HPRD, NCI-PID, NetworKIN, PhosphoPoint, PhosphoSite, RLIMS-P, SIGNOR, Wang, iPTMnet, phosphoELM; PMID 14704854, 14747478, 15265686, 16443747, 16547521, 16965538, 17127310, 17143292, 17430994, 17884187, 19020754, 19029934, 19072724, 19705439, 19718039, 20006983, 20093472, 20940130, 210606194, 21087212, 21602792, 21606194, 21640127, 21796133, 22007144, 22017973, 22433869, 7641885, 8655584, 11818547, 11955436, 12000790, 12114015, 17570479, 10023673, 10488109, 12176352, 12417018, 14966280, 9312064, 9482734]
- AXIN1 (Axin-1) activates (majority of sources) or inhibits [this gene product] [BioGRID, CA1, CancerCellMap, Cui2007, HINT, HPRD, InnateDB, IntAct, KEGG, Lit-BM-17, Macrophage, NetPath, REACH, RLIMS-P, SPIKE, SignaLink3, Sparser, Wang; PMID 12421363, 10196136, 9482734, 9501208, 9601641, 10228155, 17208333, 17318191, 19166851, 21242974, 22682247, 22773187, 23892894, 24976009, 26496610, 9734785, 10488109, 12000790, 12805222, 16199882, 16890161, 18593713, 18632848, 19131971, 20128690, 20531388, 22509369, 23959799, 27902311, 9554852, 19244247, 27768599, 11940574, 18988627, 21071413, 23331499]
- CHUK (Inhibitor of nuclear factor kappa-B kinase subunit alpha) acts on [this gene product] [ACSN, BioGRID, HINT, HPRD, InnateDB, PhosphoPoint, PhosphoSite, iPTMnet, phosphoELM; PMID 11955436, 11967263, 12051714, 12799363, 7542250, 8666229, 12589056, 11527961, 11751573, 11834740, 12000790, 14500351, 15829978, 16199882, 17018282, 17996206, 19244247, 19565571, 20300119, 20419129, 20501806, 22511927, 23727580, 25546293, 25639486, 25660024, 27484798, 28615517, 32041324, 32046730, 32075752, 33651074, 33832512, 34117362, 34290402, 9312064]
- EGFR (Epidermal growth factor receptor) activates (majority of sources) or inhibits [this gene product] [ACSN, BEL-Large-Corpus, HPRD, KEGG, PhosphoPoint, PhosphoSite, REACH, SIGNOR, Sparser, Wang, iPTMnet, phosphoELM; PMID 12040186, 14585353, 17496910, 19568798, 22558232, 9233779, 12740122, 14517306, 15371335, 16952352, 17052462, 17318191, 19104148, 21423209, 24240237, 25500543, 27401557, 30747223, 34227224, 16099633, 20858269, 21532887, 21903109, 22200182, 22247700, 22480520, 24816560, 25164010, 26509276, 28035485, 29125798, 32195176, 32346535, 33605517]
- WNT3A (Protein Wnt-3a) inhibits [this gene product] [ACSN, REACH, Wang; PMID 14704854, 14747478, 15265686, 16443747, 16547521, 16965538, 17127310, 17143292, 17430994, 17884187, 19020754, 19029934, 19072724, 19705439, 19718039, 20006983, 20093472, 20940130, 210606194, 21087212, 21602792, 21606194, 21640127, 21796133, 22007144, 22017973, 22433869, 7641885, 8655584, 21108734, 22369945, 22640743, 24535659, 30968157]
- WNT1 (Proto-oncogene Wnt-1) activates [this gene product] [ACSN, REACH, Wang; PMID 14704854, 14747478, 15208637, 15265686, 16443747, 16547521, 16554443, 16965538, 17127310, 17143292, 17430994, 17884187, 18936100, 19020754, 19029934, 19072724, 19705439, 19718039, 20006983, 20093472, 20940130, 210606194, 21087212, 21602792, 21606194, 21640127, 21796133, 22007144, 22017973, 22433869, 7641885, 8655584, 21108734]
- GNA13 (Guanine nucleotide-binding protein subunit alpha-13) acts on [this gene product] [ACSN, HPRD; PMID 14704854, 14747478, 15265686, 16443747, 16547521, 16965538, 17127310, 17143292, 17430994, 17884187, 19020754, 19029934, 19072724, 19705439, 19718039, 20006983, 20093472, 20940130, 210606194, 21087212, 21602792, 21606194, 21640127, 21796133, 22007144, 22017973, 22433869, 7641885, 8655584, 11136230]
- LRP6 (Low-density lipoprotein receptor-related protein 6) inhibits [this gene product] [ACSN, REACH, Wang; PMID 14704854, 14747478, 15265686, 16443747, 16547521, 16965538, 17127310, 17143292, 17430994, 17884187, 19020754, 19029934, 19072724, 19705439, 19718039, 20006983, 20093472, 20940130, 210606194, 21087212, 21602792, 21606194, 21640127, 21796133, 22007144, 22017973, 22433869, 7641885, 8655584, 25088803]
- FZD1 (Frizzled-1) inhibits [this gene product] [ACSN, Wang; PMID 14704854, 14747478, 15265686, 16443747, 16547521, 16965538, 17127310, 17143292, 17430994, 17884187, 19020754, 19029934, 19072724, 19705439, 19718039, 20006983, 20093472, 20940130, 210606194, 21087212, 21602792, 21606194, 21640127, 21796133, 22007144, 22017973, 22433869, 7641885, 8655584]
- FZD5 (Frizzled-5) inhibits [this gene product] [ACSN, Wang; PMID 14704854, 14747478, 15265686, 16443747, 16547521, 16965538, 17127310, 17143292, 17430994, 17884187, 19020754, 19029934, 19072724, 19705439, 19718039, 20006983, 20093472, 20940130, 210606194, 21087212, 21602792, 21606194, 21640127, 21796133, 22007144, 22017973, 22433869, 7641885, 8655584]
- WNT2 (Protein Wnt-2) activates [this gene product] [ACSN, Wang; PMID 14704854, 14747478, 15265686, 16443747, 16547521, 16965538, 17127310, 17143292, 17430994, 17884187, 19020754, 19029934, 19072724, 19705439, 19718039, 20006983, 20093472, 20940130, 210606194, 21087212, 21602792, 21606194, 21640127, 21796133, 22007144, 22017973, 22433869, 7641885, 8655584]
- CDH2 (Cadherin-2) activates [this gene product] [ACSN, BioGRID, HINT, HPRD, IntAct, NetPath, REACH, SIGNOR, SPIKE, Wang; PMID 11882383, 12040186, 17680028, 18218901, 20028971, 20214616, 20398329, 21303971, 21506126, 22094462, 24614104, 17057644, 17098867, 17679699, 18948590, 21357690, 33961781, 35271311, 36950384, 12151522, 12604612, 8120095, 21855541, 23618343, 21255999]
- LEF1 (Lymphoid enhancer-binding factor 1) inhibits [this gene product] [BioGRID, CancerCellMap, DIP, HINT, HPRD, InnateDB, IntAct, KEGG, Lit-BM-17, NetPath, SPIKE, Wang; PMID 11751639, 12748295, 15728254, 18296023, 37371581, 37566052, 12556497, 9065403, 17517646, 18077326, 10890911, 12077367, 15525529, 15684397, 15768032, 16510874, 16510875, 20123964, 21743491, 29540185, 8757136, 9419974, 11835406, 16204248, 17143293]
- AKT1 (RAC-alpha serine/threonine-protein kinase) activates [this gene product] [ACSN, HINT, HPRD, InnateDB, PhosphoSite, REACH, SIGNOR, SignaLink3, Sparser, Wang, iPTMnet, phosphoELM; PMID 11882383, 12040186, 17374729, 17680028, 18218901, 20028971, 20214616, 20398329, 21303971, 21506126, 22094462, 15492215, 17287208, 20858269, 21402455, 25210120, 30918250, 32272583, 32860047, 33303690, 19623618, 23331499]
- AR (Androgen receptor) activates (majority of sources) or inhibits [this gene product] [BioGRID, CancerCellMap, DIP, HINT, HPRD, InnateDB, IntAct, Lit-BM-17, NetPath, SPIKE, SignaLink3, Wang; PMID 11916967, 21031436, 10987273, 22187462, 11792709, 12588987, 12799378, 12944908, 14593076, 15060161, 15256534, 16428447, 21741601, 21885566, 22865883, 10809237, 16713569, 18988627, 21071413, 23331499]
- PAK1 (Serine/threonine-protein kinase PAK 1) activates [this gene product] [PhosphoSite, REACH, SIGNOR, SPIKE, Sparser, iPTMnet; PMID 21822311, 22369945, 23162742, 23543898, 25225063, 25472536, 25639486, 26547035, 26700621, 27713506, 27910850, 28007610, 28423670, 31557964, 33171657, 33582796, 33796531, 33914026]
- PSEN1 (Presenilin-1) inhibits (majority of sources) or activates [this gene product] [BioGRID, CA1, Cui2007, HINT, HPRD, InnateDB, KEGG, MPPI, REACH, SIGNOR, SPIKE, Sparser, Wang; PMID 10341227, 9738936, 9852041, 9223106, 10037471, 16306047, 17360711, 9632714, 10092585, 11168528, 11226248, 12070348, 16126725, 12297048, 18070361, 2195779, 11161700, 17145710]
- PRKACA (cAMP-dependent protein kinase catalytic subunit alpha) activates [this gene product] [ACSN, HPRD, KEGG, PhosphoSite, SIGNOR, Wang, iPTMnet, phosphoELM; PMID 21303971, 21506126, 22094462, 17287208, 21822311, 22173096, 24117889, 26068882, 26884171, 33605402, 33815677, 34549281, 34656562, 34657130, 34799729, 16476742, 16199882]
- CTNNBIP1 (Beta-catenin-interacting protein 1) inhibits [this gene product] [BioGRID, Cui2007, HINT, HPRD, IntAct, KEGG, Lit-BM-17, SIGNOR, SPIKE, Wang; PMID 10898789, 12408824, 12408825, 12417602, 15327768, 15893313, 17353931, 18287330, 21885566, 29540185, 33961781, 20211142, 17072306, 26912724, 17145710]
- RAC1 (Ras-related C3 botulinum toxin substrate 1) activates (majority of sources) or inhibits [this gene product] [ACSN, BioGRID, REACH, Sparser, Wang; PMID 11152757, 12480336, 15377999, 16212495, 16940750, 19020303, 19751508, 22270359, 26370090, 19417647, 26403202, 26700621, 28626389, 29497040, 30650643]
- MET (Hepatocyte growth factor receptor) inhibits [this gene product] [ACSN, HPRD, InnateDB, KEGG, PhosphoPoint, REACH, SPIKE, Sparser, Wang; PMID 12040186, 14585353, 17496910, 19568798, 22558232, 11929826, 16909210, 22340496, 23016862, 23083465, 24342833, 24511551, 32102932, 32758292]
- MAPK8 (Mitogen-activated protein kinase 8) acts on [this gene product] [HPRD, InnateDB, PhosphoSite, REACH, iPTMnet, phosphoELM; PMID 19667122, 12027456, 12077367, 17260019, 17306568, 18573912, 19061640, 21383695, 25297629, 27835580, 30413483, 9065402, 22369945]
- PAK4 (Serine/threonine-protein kinase PAK 4) activates [this gene product] [HINT, HPRD, PhosphoSite, REACH, SIGNOR, Sparser, iPTMnet, phosphoELM; PMID 32585314, 22173096, 23543898, 25335797, 25560280, 26068882, 28007610, 29207896, 29330094, 29399291, 30755582, 30897078, 33914026]
- AKT2 (RAC-beta serine/threonine-protein kinase) activates [this gene product] [ACSN, HPRD, InnateDB, PhosphoSite, SIGNOR, Sparser, iPTMnet, phosphoELM; PMID 11882383, 12040186, 17680028, 18218901, 20028971, 20214616, 20398329, 21303971, 21506126, 22094462, 17287208, 33303690]
- ERBB2 (Receptor tyrosine-protein kinase erbB-2) inhibits (majority of sources) or activates [this gene product] [ACSN, HINT, HPRD, InnateDB, Lit-BM-17, PhosphoPoint, PhosphoSite, REACH, SIGNOR, Sparser, Wang, iPTMnet, phosphoELM; PMID 12040186, 14585353, 17496910, 19568798, 22558232, 11245482, 7702605, 7999105, 11950845, 23576562, 26509276]
- AKT3 (RAC-gamma serine/threonine-protein kinase) activates [this gene product] [ACSN, KEGG; PMID 11882383, 12040186, 17680028, 18218901, 20028971, 20214616, 20398329, 21303971, 21506126, 22094462]
- CSNK1D (Casein kinase I isoform delta) activates (majority of sources) or inhibits [this gene product] [CancerCellMap, HPRD, NCI-PID, PhosphoPoint, PhosphoSite, SIGNOR, SignaLink3, Wang, iPTMnet, phosphoELM; PMID 12000790, 11955436, 11818547, 12114015, 10023673, 10488109, 14966280, 9312064, 9482734, 23331499]
- FYN (Tyrosine-protein kinase Fyn) activates (majority of sources) or inhibits [this gene product] [CA1, Cui2007, HPRD, KEGG, Lit-BM-17, PhosphoNetworks, PhosphoPoint, PhosphoSite, REACH, SIGNOR, SPIKE, Sparser, Wang, dbPTM, iPTMnet, phosphoELM; PMID 12640114, 25241761, 19305742, 22264731, 22340496, 24511551, 25803041, 26509276, 33987980, 20026641]
- AXIN2 (Axin-2) activates or inhibits [this gene product] [HINT, HPRD, NetPath, REACH, SIGNOR, SignaLink3, Wang; PMID 10966653, 22056988, 9566905, 9554852, 26910375, 10911903, 11940574, 18988627, 23331499]
- BCL9 (B-cell CLL/lymphoma 9 protein) activates [this gene product] [Cui2007, HINT, HPRD, InnateDB, IntAct, Lit-BM-17, NetPath, SIGNOR, SPIKE, SignaLink3, Wang; PMID 11955446, 15294866, 17052462, 22353711, 24360964, 15371335, 15208637, 17145710, 23331499]
- CDH5 (Cadherin-5) activates [this gene product] [BioGRID, HINT, HPRD, IntAct, KEGG, SIGNOR, SPIKE, Wang; PMID 23243000, 17057644, 18287330, 18662404, 20123964, 33961781, 12413882, 39232006, 21255999]
- CHKA (Choline kinase alpha) inhibits [this gene product] [Cui2007, REACH, RLIMS-P, SIGNOR, Sparser, Wang; PMID 12000790, 12417018, 12507553, 12781368, 16942611, 22243225, 23483081, 24931005, 11818547]
- FER (Tyrosine-protein kinase Fer) inhibits (majority of sources) or activates [this gene product] [CA1, Cui2007, HPRD, KEGG, NCI-PID, PhosphoPoint, PhosphoSite, REACH, SIGNOR, SPIKE, Sparser, iPTMnet, phosphoELM; PMID 12640114, 14517306, 19047464, 19166962, 22264731, 22340496, 22605996, 24511551, 25803041]
- GLI1 (Transcription activator GLI1) acts on [this gene product] [ACSN, NetPath; PMID 10559945, 11001584, 12138125, 16293631, 17115028, 17297467, 17312394, 20818436, 19329935]
- MAPK9 (Mitogen-activated protein kinase 9) activates [this gene product] [InnateDB, NCI-PID, REACH, SIGNOR, SignaLink3, Sparser, Wang, iPTMnet; PMID 19667122, 18423204, 18604449, 22074626, 25639486, 30404206, 32299434, 19623618, 23331499]
- XPO1 (Exportin-1) acts on [this gene product] [ACSN, BioGRID; PMID 10611249, 10980707, 11313479, 11980723, 12529437, 12606575, 14664696, 18636226, 16378739]
- APC2 (Adenomatous polyposis coli protein 2) activates (majority of sources) or inhibits [this gene product] [BioGRID, HINT, HPRD, KEGG, Lit-BM-17, SIGNOR, SPIKE, SignaLink3, Wang; PMID 9823329, 10074433, 16510875, 10021369, 23840886, 10980707, 23331499, 8638126]
- GSK3A (Glycogen synthase kinase-3 alpha) inhibits [this gene product] [CA1, Cui2007, HINT, HPRD, PhosphoPoint, PhosphoSite, Wang, iPTMnet, phosphoELM; PMID 9482734, 9601641, 25897075, 26496610, 11818547, 12000790, 12051714, 12114015]
- CDH3 (Cadherin-3) activates [this gene product] [HINT, HPRD, SIGNOR; PMID 33961781, 36950384, 10381631, 11889072, 12800191, 8227214, 21255999]
- CREBBP (Histone lysine acetyltransferase CREBBP) activates (majority of sources) or inhibits [this gene product] [BioGRID, CA1, Cui2007, HINT, HPRD, HPRD-phos, Lit-BM-17, SPIKE, Wang; PMID 16476742, 10769018, 21751375, 23273993, 11973335, 18347063, 17410209]
- FGFR1 (Fibroblast growth factor receptor 1) inhibits [this gene product] [ACSN, IntAct, Lit-BM-17, SPIKE; PMID 12040186, 14585353, 17496910, 19568798, 22558232, 11401320, 25241761]
- FLT3 (Receptor-type tyrosine-protein kinase FLT3) activates [this gene product] [ACSN, REACH, RLIMS-P, SIGNOR, Sparser, Wang, iPTMnet; PMID 12040186, 14585353, 17496910, 19568798, 22558232, 22126602, 17851558]
- IQGAP1 (Ras GTPase-activating-like protein IQGAP1) inhibits [this gene product] [CA1, Cui2007, HINT, HPRD, InnateDB, KEGG, SPIKE, Wang; PMID 10473551, 9694656, 11734550, 12446675, 16622255, 22662192, 12377780]
- PRKCZ (Protein kinase C zeta type) inhibits [this gene product] [PhosphoSite, SIGNOR, iPTMnet; PMID 12239584, 16618120, 18356165, 27653698, 31933784, 32021251, 25660024]
- PTK2 (Focal adhesion kinase 1) acts on [this gene product] [REACH, SIGNOR, Sparser; PMID 22264731, 26274564, 27292568, 28057793, 28067792, 30134553, 31069844]
- YAP1 (Transcriptional coactivator YAP1) activates [this gene product] [BioGRID, HINT, IntAct, SIGNOR; PMID 24837480, 21376238, 22234184, 23245941, 24976009, 36959122, 23607968]
- ABL1 (Tyrosine-protein kinase ABL1) activates (majority of sources) or inhibits [this gene product] [BEL-Large-Corpus, HPRD, PhosphoSite, RLIMS-P, SPIKE, Sparser, iPTMnet, phosphoELM; PMID 17618275, 16099633, 20840866, 24465953, 20841568, 17318191]
- APC+AXIN1+GSK3B complex inhibits [this gene product] [KEGG-MEDICUS, SIGNOR; PMID 11955436, 16293724, 19303846, 22083140, 23151663, 9482734]
- CDC73 (Parafibromin) activates [this gene product] [HINT, HPRD, IntAct, Lit-BM-17, SIGNOR, SPIKE, SignaLink3; PMID 16630820, 29774127, 21726809, 17145710, 18988627, 23331499]
- EP300 (Histone acetyltransferase p300) activates (majority of sources) or inhibits [this gene product] [ACSN, BioGRID, CancerCellMap, HINT, HPRD, InnateDB, SPIKE, Wang, iPTMnet; PMID 18987336, 15806138, 15060161, 11050151, 12408825, 17410209]
- FGFR2 (Fibroblast growth factor receptor 2) acts on [this gene product] [ACSN, PhosphoSite, REACH, Sparser, iPTMnet; PMID 12040186, 14585353, 17496910, 19568798, 22558232, 33605517]
- FGFR3 (Fibroblast growth factor receptor 3) acts on [this gene product] [ACSN, PhosphoSite, REACH, Sparser, iPTMnet; PMID 12040186, 14585353, 17496910, 19568798, 22558232, 33605517]
- FLT1 (Vascular endothelial growth factor receptor 1) acts on [this gene product] [ACSN, HPRD, PhosphoPoint; PMID 12040186, 14585353, 17496910, 19568798, 22558232, 12920240]
- KIT (Mast/stem cell growth factor receptor Kit) activates [this gene product] [ACSN, SIGNOR; PMID 12040186, 14585353, 17496910, 19568798, 22558232, 17949810]
- CDH11 (Cadherin-11) activates [this gene product] [BioGRID, HINT, HPRD, SIGNOR; PMID 10029089, 26224160, 25466890, 36950384, 21255999]
- CSNK1A1L (Casein kinase I isoform alpha-like) activates (majority of sources) or inhibits [this gene product] [KEGG, PhosphoPoint, PhosphoSite, SIGNOR, SignaLink3, Wang, iPTMnet; PMID 11818547, 11955436, 12000790, 12114015, 23331499]
- CTNNA3 (Catenin alpha-3) activates [this gene product] [BioGRID, HPRD, IntAct, Lit-BM-17, SIGNOR, Wang; PMID 11590244, 23136403, 25241761, 23718855, 21598020]
- DVL1 (Segment polarity protein dishevelled homolog DVL-1) activates (majority of sources) or inhibits [this gene product] [HPRD, Lit-BM-17, SIGNOR, SignaLink3, Wang; PMID 10806215, 25241761, 15735151, 20006983, 23331499]
- EPHA2 (Ephrin type-A receptor 2) acts on [this gene product] [ACSN; PMID 12040186, 14585353, 17496910, 19568798, 22558232]
- FGF2 (Fibroblast growth factor 2) acts on [this gene product] [ACSN, REACH; PMID 12040186, 14585353, 17496910, 19568798, 22558232]
- IGF1R (Insulin-like growth factor 1 receptor) inhibits [this gene product] [ACSN, KEGG, SPIKE, Wang; PMID 12040186, 14585353, 17496910, 19568798, 22558232]
- PTPRU (Receptor-type tyrosine-protein phosphatase U) inhibits [this gene product] [BioGRID, DEPOD, HPRD, InnateDB, SIGNOR, SPIKE, Wang; PMID 12501215, 9054423, 16574648, 25337216, 19167335]
- TBL1X (F-box-like/WD repeat-containing protein TBL1X) activates (majority of sources) or inhibits [this gene product] [BioGRID, HPRD, KEGG, Lit-BM-17, SIGNOR, Wang; PMID 33054136, 11389839, 18193033, 25241761, 20181957]
- CBY1 (Protein chibby homolog 1) activates (majority of sources) or inhibits [this gene product] [Cui2007, DIP, HINT, HPRD, SIGNOR, SPIKE, SignaLink3, Wang; PMID 18334222, 12712206, 16713569, 23331499]
- CCND1 (G1/S-specific cyclin-D1) acts on [this gene product] [HINT, HPRD, InnateDB, NetPath, Sparser; PMID 11836555, 17146436, 17208333, 17344318]
- CDH10 (Cadherin-10) activates [this gene product] [HINT, SIGNOR, SPIKE; PMID 26496610, 36950384, 21255999, 10861224]
- CDK5 (Cyclin-dependent kinase 5) activates [this gene product] [HPRD, PhosphoPoint, PhosphoSite, REACH, RLIMS-P, SIGNOR, Sparser, dbPTM, iPTMnet; PMID 17009320, 25961922, 26740630, 26509276]
- CHD8 (ATP-dependent chromatin remodeler CHD8) inhibits [this gene product] [HINT, HPRD, KEGG, SIGNOR, SPIKE, Wang; PMID 18378692, 22083958, 11744694, 15367660]
- CSNK1G1 (Casein kinase I isoform gamma-1) acts on [this gene product] [PhosphoPoint, PhosphoSite; PMID 11818547, 11955436, 12000790, 12114015]
- CSNK1G2 (Casein kinase I isoform gamma-2) acts on [this gene product] [HPRD, PhosphoPoint, PhosphoSite, phosphoELM; PMID 11818547, 11955436, 12000790, 12114015]
- CSNK1G3 (Casein kinase I isoform gamma-3) acts on [this gene product] [PhosphoPoint, PhosphoSite; PMID 11818547, 11955436, 12000790, 12114015]
- FBXW11 (F-box/WD repeat-containing protein 11) inhibits (majority of sources) or activates [this gene product] [HINT, IntAct, KEGG, SIGNOR, SignaLink3, Wang; PMID 22682247, 10074433, 9784611, 23331499]
- HIF1A (Hypoxia-inducible factor 1-alpha) acts on [this gene product] [HINT, HPRD, InnateDB, REACH; PMID 17220880, 18593917, 24650032, 23178880]
- PKD1 (Polycystin-1) inhibits [this gene product] [HPRD, InnateDB, REACH, Sparser, Wang; PMID 11274246, 11113628, 22511927, 26764245]
- PRKCA (Protein kinase C alpha type) inhibits [this gene product] [InnateDB, REACH, SIGNOR; PMID 21952047, 23071615, 25058461, 32294900]
- PRKD1 (Serine/threonine-protein kinase D1) activates [this gene product] [HPRD, PhosphoSite, REACH, RLIMS-P, SIGNOR, Sparser, iPTMnet, phosphoELM; PMID 29108267, 19141652, 22511927, 26895471]
- PTK6 (Protein-tyrosine kinase 6) inhibits [this gene product] [HPRD, PhosphoSite, REACH, RLIMS-P, SIGNOR, Sparser, dbPTM, iPTMnet, phosphoELM; PMID 20026641, 22264731, 23398121, 12640114]
- PTPRF (Receptor-type tyrosine-protein phosphatase F) activates [this gene product] [BioGRID, DEPOD, HINT, HPRD, InnateDB, KEGG, SPIKE, Wang; PMID 9245795, 10187801, 11245482, 12095414]
- AMER1 (APC membrane recruitment protein 1) inhibits (majority of sources) or activates [this gene product] [HINT, IntAct, SIGNOR, Wang; PMID 17510365, 26496610, 21498506]
- AURKA (Aurora kinase A) activates [this gene product] [HINT, SIGNOR, Sparser; PMID 19652203, 26496610, 25217103]
- CDH15 (Cadherin-15) activates [this gene product] [HINT, HPRD, SIGNOR; PMID 36950384, 9545347, 21255999]
- CDH7 (Cadherin-7) activates [this gene product] [HINT, HPRD, SIGNOR; PMID 10861224, 36950384, 21255999]
- CDH8 (Cadherin-8) activates [this gene product] [BioGRID, HINT, HPRD, SIGNOR; PMID 9521872, 33961781, 21255999]
- CDH9 (Cadherin-9) activates [this gene product] [HINT, HPRD, SIGNOR; PMID 10861224, 36950384, 21255999]
- CSNK2A1+CSNK2B complex activates [this gene product] [SPIKE; PMID 12432063, 12700239, 15951851]
- CSNK2A2 (Casein kinase II subunit alpha') activates [this gene product] [HPRD, PhosphoPoint, PhosphoSite, SIGNOR, Wang, iPTMnet, phosphoELM; PMID 12432063, 12700239, 19141652]
- CUL1 (Cullin-1) inhibits [this gene product] [CancerCellMap, InnateDB, SIGNOR, Wang; PMID 10023660, 10228155, 10713156]
- HDAC6 (Protein deacetylase HDAC6) acts on [this gene product] [HINT, IntAct, REACH; PMID 18356165, 23084749, 32272583]
- JUN (Transcription factor Jun) activates [this gene product] [HINT, InnateDB, SPIKE; PMID 16007074, 17146436, 18347071]
- MAPK1 (Mitogen-activated protein kinase 1) acts on [this gene product] [ACSN, REACH; PMID 19906679, 21908588, 29415992]
- NEK2 (Serine/threonine-protein kinase Nek2) activates (majority of sources) or inhibits [this gene product] [HINT, InnateDB, REACH, SIGNOR, SPIKE; PMID 18086858, 24501426, 30968157]
- PKM (Pyruvate kinase PKM) acts on [this gene product] [HINT, REACH, Sparser; PMID 22056988, 27485204, 33987181]
- PRKAA2 (5'-AMP-activated protein kinase catalytic subunit alpha-2) acts on [this gene product] [ACSN, iPTMnet; PMID 21303971, 21506126, 22094462]
- PRKACB (cAMP-dependent protein kinase catalytic subunit beta) activates [this gene product] [ACSN, Wang; PMID 21303971, 21506126, 22094462]
- PRKACG (cAMP-dependent protein kinase catalytic subunit gamma) activates [this gene product] [ACSN, Wang; PMID 21303971, 21506126, 22094462]
- PTEN (Phosphatidylinositol 3,4,5-trisphosphate 3-phosphatase and dual-specificity protein phosphatase PTEN) acts on [this gene product] [HINT, InnateDB, REACH; PMID 16219695, 20123964, 25759027]
- PTPN1 (Tyrosine-protein phosphatase non-receptor type 1) activates [this gene product] [DEPOD, HINT, HPRD, InnateDB, KEGG, SIGNOR, SPIKE, Wang; PMID 9786960, 12377785, 17087658]
- PTPN6 (Tyrosine-protein phosphatase non-receptor type 6) inhibits [this gene product] [HPRD, NCI-PID, SIGNOR; PMID 12571228, 15588985, 20840866]
- PTPRJ (Receptor-type tyrosine-protein phosphatase eta) activates [this gene product] [HINT, HPRD, IntAct, SIGNOR, SPIKE; PMID 12370829, 19167335, 25386896]
- SIAH1 (E3 ubiquitin-protein ligase SIAH1) inhibits [this gene product] [BioGRID, KEGG, SPIKE, Wang; PMID 28481365, 32671611, 11389840]
- SMARCA4 (SWI/SNF-related matrix-associated actin-dependent regulator of chromatin subfamily A member 4) activates [this gene product] [Cui2007, HINT, HPRD, Lit-BM-17, SPIKE, Wang; PMID 11532957, 19571879, 14964309]
- SOX17 (Transcription factor SOX-17) inhibits [this gene product] [HINT, HPRD, InnateDB, SIGNOR, Wang; PMID 15163629, 17875931, 10549281]
- USP9X (Ubiquitin carboxyl-terminal hydrolase 9X) acts on [this gene product] [BioGRID, HPRD, REACH; PMID 14742711, 10620020, 22968441]
- ACP1 (Low molecular weight phosphotyrosine protein phosphatase) activates [this gene product] [DEPOD, HPRD, KEGG, SPIKE, Wang; PMID 12438242, 16287083]
- ANAPC1 (Anaphase-promoting complex subunit 1) inhibits [this gene product] [CA1, Cui2007, Wang; PMID 8638126, 9556553]
- BTRC+CUL1+SKP1 complex inhibits [this gene product] [SIGNOR, SPIKE; PMID 10023660, 19061640]
- CDH16 (Cadherin-16) activates [this gene product] [HPRD, SIGNOR; PMID 15023525, 21255999]
- CDH24 (Cadherin-24) activates [this gene product] [HPRD, InnateDB, SIGNOR; PMID 12734196, 21255999]
- CDH6 (Cadherin-6) activates [this gene product] [BioGRID, SIGNOR; PMID 10207020, 21255999]
- CDK2 (Cyclin-dependent kinase 2) acts on [this gene product] [BEL-Large-Corpus, InnateDB, REACH; PMID 14985333, 32294900]
- CREB1 (Cyclic AMP-responsive element-binding protein 1) activates [this gene product] [SignaLink3; PMID 10775268, 23331499]
- CSNK2A1 (Casein kinase II subunit alpha) activates [this gene product] [HPRD, HPRD-phos, KEGG, Kinexus, PhosphoPoint, PhosphoSite, RLIMS-P, SIGNOR, SPIKE, Wang, iPTMnet, phosphoELM; PMID 12432063, 12700239]
- DVL3 (Segment polarity protein dishevelled homolog DVL-3) inhibits [this gene product] [CancerCellMap, HPRD, MPPI, Wang; PMID 10644691, 10806215]
- FOXM1 (Forkhead box protein M1) activates [this gene product] [IntAct, SIGNOR; PMID 22014570, 26912724]
- IKBKB (Inhibitor of nuclear factor kappa-B kinase subunit beta) acts on [this gene product] [HPRD, InnateDB, Lit-BM-17, PhosphoPoint; PMID 11527961, 25241761]
- JAK3 (Tyrosine-protein kinase JAK3) activates [this gene product] [PhosphoSite, REACH, RLIMS-P, SIGNOR, Sparser; PMID 28821617, 33814980]
- LTC4S (Leukotriene C4 synthase) activates [this gene product] [SignaLink3; PMID 17875709, 23331499]
- NHERF1 (Na(+)/H(+) exchange regulatory cofactor NHE-RF1) activates [this gene product] [HINT, HPRD, InnateDB, Wang; PMID 12830000, 17242191]
- NOTCH1 (Neurogenic locus notch homolog protein 1) inhibits [this gene product] [HINT, Wang; PMID 19000719, 33189893]
- NTRK1 (High affinity nerve growth factor receptor) activates [this gene product] [PhosphoSite, REACH, SIGNOR, Sparser, iPTMnet; PMID 21970630, 22558232]
- PAK6 (Serine/threonine-protein kinase PAK 6) inhibits [this gene product] [REACH, SIGNOR; PMID 28475121, 24352566]
- PIN1 (Peptidyl-prolyl cis-trans isomerase NIMA-interacting 1) activates [this gene product] [CancerCellMap, Cui2007, HPRD, InnateDB, NetPath, SPIKE, Wang; PMID 11533658, 16713569]
- PIP5K1C (Phosphatidylinositol 4-phosphate 5-kinase type-1 gamma) acts on [this gene product] [ACSN; PMID 21303971, 21506126]
- PLK1 (Serine/threonine-protein kinase PLK1) acts on [this gene product] [HPRD, PhosphoSite, REACH, RLIMS-P, SIGNOR, Sparser, iPTMnet; PMID 19001871, 34585824]
- PPP2CA (Serine/threonine-protein phosphatase 2A catalytic subunit alpha isoform) activates [this gene product] [CancerCellMap, SIGNOR, Wang; PMID 10644691, 19061640]
- PRKCD (Protein kinase C delta type) inhibits [this gene product] [PhosphoSite, REACH, SIGNOR, Sparser, iPTMnet; PMID 25639486, 32723561]
- PTK7 (Inactive tyrosine-protein kinase 7) inhibits [this gene product] [Lit-BM-17, SIGNOR; PMID 21132015, 23151663]
- PTPRM (Receptor-type tyrosine-protein phosphatase mu) activates [this gene product] [HPRD, KEGG, SPIKE, Wang; PMID 15588985, 7642713]
- PTPRZ1 (Receptor-type tyrosine-protein phosphatase zeta) activates [this gene product] [HPRD, SIGNOR; PMID 10706604, 23100427]
- RABAC1 (Prenylated Rab acceptor protein 1) inhibits [this gene product] [HINT, InnateDB, Wang; PMID 16930546, 23068607]
- RANBP3 (Ran-binding protein 3) activates [this gene product] [SignaLink3, Wang; PMID 16314428, 23331499]
- RARA (Retinoic acid receptor alpha) activates (majority of sources) or inhibits [this gene product] [Cui2007, SignaLink3, Wang; PMID 10607566, 23331499]

Intercellular roles and location: cell adhesion, intracellular, plasma membrane, tight junction
SIGNOR pathways: Acute Myeloid Leukemia; Colorectal Carcinoma; GPCR_CRC; GPCR_HCC; Hepatocellular Tumor; Neurotransmitters release; Retinoic acid Signaling; Rhabdomyosarcoma; Tenascin-C in PDAC; Thyroid cancer; WNT Signaling
NetPath pathways: Androgen receptor (AR); B cell receptor (BCR); Brain-derived neurotrophic factor (BDNF); Corticotropin-releasing hormone (CRH); Fibroblast growth factor-1 (FGF1); Gastrin; Ghrelin; Hedgehog; Interleukin-5 (IL-5); Notch; T Cell Receptor (TCR); TNF-related weak inducer of apoptosis (TWEAK); Transforming growth factor beta (TGF-beta) receptor; Wnt
SignaLink pathways: T-cell receptor; TGF; WNT

Target: CTNNB1 (part 1 of 2)
Identifier: P35222
Protein name: Catenin beta-1